PTPN12 (Homo sapiens): relations recorded in Comparative Toxicogenomics Database
Pathway Commons computed the links between genes from records about chemicals. Many just mean that two genes share a chemical or a treatment in the cited papers.

PTPN12 has its expression controlled by NOG [PMID 27188386].
PTPN12 has its state changed by OGA.
PTPN12 is affected by (-)-epigallocatechin 3-gallate [PMID 22079256]; 17beta-estradiol [PMID 22217510, 22574217]; 2,2',4,4'-Tetrabromodiphenyl ether [PMID 31675489]; 2,4,6-tribromophenol [PMID 31675489]; Bisphenol B [PMID 34186270]; Enterolactone [PMID 19167446]; FR900359 [PMID 37730182]; N(6)-dimethylallyladenine [PMID 16129123]; Resveratrol [PMID 19167446]; afimoxifene [PMID 21233418]; aflatoxin B1 [PMID 19770486, 27153756]; all-trans-retinoic acid [PMID 33167477]; aristolochic acid A [PMID 33212167]; benzo[a]pyrene [PMID 27901495, 30157460]; benzo[a]pyrene diol epoxide I [PMID 19150397, 20018196]; bisphenol A [PMID 21786754, 28505145, 30903817, 31601247, 31675489, 33376534]; bisphenol F [PMID 34186270]; caffeine [PMID 35688186]; cisplatin [PMID 27594783]; copper(II) sulfate [PMID 19549813]; coumestrol [PMID 19167446]; cyclosporin A [PMID 20106945, 25562108]; decabromodiphenyl ether [PMID 31675489]; diethylstilbestrol [PMID 36621641]; dorsomorphin [PMID 27188386].
PTPN12 is affected by doxorubicin [PMID 29803840]; enzyme inhibitor [PMID 23301498]; estrogen [PMID 21233418]; geldanamycin [PMID 26705709]; indometacin [PMID 16984733]; ivermectin [PMID 32959892]; lead diacetate [PMID 22839698]; leflunomide [PMID 28988120]; mercury dichloride [PMID 27188386]; methotrexate [PMID 24449571]; norethisterone acetate [PMID 22217510]; paracetamol [PMID 29067470]; potassium chromate [PMID 22079256]; quercetin [PMID 35688186]; sodium arsenite [PMID 28589171]; sulforaphane [PMID 26833863]; sunitinib [PMID 31533062]; tebufenpyrad [PMID 33512557]; thimerosal [PMID 27188386]; trichostatin A [PMID 26272509, 27188386]; tris(2-butoxyethyl) phosphate [PMID 29024780]; valproic acid [PMID 23179753, 25979313, 27188386, 29154799]; vorinostat [PMID 27188386]; zinc protoporphyrin [PMID 22839698].